Neuroprotective Mechanism of the APOE-Mediated Lipid Transport Pathway Following Spinal Cord Injury
APOE-mediated lipid transport prevents C1q-related synaptic loss after spinal cord injury via attenuating macrophage lipid stress. Yersen Mulat, et al. J Neuroinflammation. 2026;23(NA). PMC13077989, F7

The Neuroprotective Mechanism of the APOE-Mediated Lipid Transport Pathway Following Spinal Cord Injury. This schematic summarizes the central findings of our study. (Left) Following spinal cord injury (SCI), macrophages engulf myelin debris and transform into lipid-laden foam cells. (Center) Under physiological conditions, these macrophages secrete Apolipoprotein E (APOE) to transport excess intracellular lipids to adjacent cells, such as fibroblasts, thereby alleviating their own lipotoxic stress. (Right) In the absence or deficiency of APOE, lipids pathologically accumulate within macrophages. This lipotoxicity activates the Hippo signaling pathway, leading to the nuclear translocation of its downstream effector, YAP1, which in turn upregulates the expression and secretion of the complement protein C1q. Excess C1q acts as an “eat-me” signal, aberrantly tagging viable synapses in the peri-lesional area. Ultimately, microglia recognize these C1q/C3-opsonized synapses via complement receptors (e.g., CR3) and subject them to excessive phagocytic elimination. This results in substantial synaptic loss and contributes to poorer neurological recovery

Candidate Homo sapiens genes, from OCR of the figure and alias matching: APOE, YAP1, C3
